# probable short-chain dehydrogenase (PA5524)

Organism: Pseudomonas aeruginosa PAO1
Location: Cytoplasmic
General function: metabolic process
Specific function: oxidoreductase activity